2-arachidonoylglycerol (Homo sapiens): relations recorded in Recon X
These relations were computed from reaction records, so a cited paper may support only one of the underlying steps.

2-arachidonoylglycerol is produced from 1-Lyso-2-arachidonoyl-phosphatidate [PMID 11641243]; arachidonate [PMID 11585048, 12023533]; glycerol [PMID 11585048, 12023533].
2-arachidonoylglycerol is used to produce 1-Lyso-2-arachidonoyl-phosphatidate [PMID 11641243]; arachidonate [PMID 7295321, 11470505, 11585048, 12023533, 16116451, 18096503]; glycerol [PMID 7295321, 11470505, 11585048, 12023533, 16116451, 18096503].
2-arachidonoylglycerol reacts with hydrogenphosphate [PMID 11641243].